Targeting of the Wnt/Beta-catenin signaling pathway by Tat altered miRNAs
The inhibition of microRNAs by HIV-1 Tat suppresses beta catenin activity in astrocytes. Luca Sardo, et al. Retrovirology. 2016;13:25. PMC4826512, F3

Targeting of the Wnt/β-catenin signaling pathway by Tat altered miRNAs. Ingenuity pathway analysis software was used to predict the downstream targets of the 18 tight Tat binders and to visualize the Wnt/β-catenin pathway. Proteins with symbols filled in gray are targets of Tat bound miRNAs. miRNAs confirmed to be down-regulated at the whole cell level are shown on the right. The dashed lines depict the targets of these eight miRNAs

Candidate Homo sapiens genes, from OCR of the figure and alias matching: SRC, ILK, PIN1, CTNNB1, MDM2, NLK, HDAC1, TCF4, MMP7, DKK1
